Reaction: NADH (MNXM10) + H(+) (MNXM1) + heptan-2-one (MNXM56141) = NAD(+) (MNXM8) + (2S)-2-heptanol (MNXM99410)
Mass and charge balanced.
Compounds:
- NADH (MNXM10; chebi:57945), C21H27N7O14P2, charge -2, SMILES NC(=O)C1=CN([C@@H]2O[C@H](COP(=O)([O-])OP(=O)([O-])OC[C@H]3O[C@@H](N4C=NC5=C4N=CN=C5N)[C@H](O)[C@@H]3O)[C@@H](O)[C@H]2O)C=CC1
- H(+) (MNXM1; mnx:PROTON), H, charge 1, SMILES [H+]
- heptan-2-one (MNXM56141; chebi:5672), C7H14O, charge 0, SMILES CCCCCC(C)=O
- NAD(+) (MNXM8; chebi:57540), C21H26N7O14P2, charge -1, SMILES NC(=O)C1=CC=C[N+]([C@@H]2O[C@H](COP(=O)([O-])OP(=O)([O-])OC[C@H]3O[C@@H](N4C=NC5=C4N=CN=C5N)[C@H](O)[C@@H]3O)[C@@H](O)[C@H]2O)=C1
- (2S)-2-heptanol (MNXM99410; chebi:87378), C7H16O, charge 0, SMILES CCCCC[C@H](C)O

The same reaction in each source database:
- SABIO-RK: NAD+ + S-(+)-Heptan-2-ol = NADH + H+ + Heptan-2-one

Names: alcohol dehydrogenase
EC numbers: 1.1.1.1 (alcohol dehydrogenase)
Source identifiers: SABIO-RK 10774
MetaNetX MNXR130030
